PPTC7: innate immunity interactions
Curated in InnateDB. Organism: Homo sapiens.

- PPTC7 interacts with ELAVL1 (physical association; PPTC7 rna). anti bait coimmunoprecipitation, epithelial cell, cervical cancer cell line, PMID 19322201